Metabolic pathway of glycerophospholipid, glycolysis, and TCA cycle under hypoxia stress
Multiple-Omics Techniques Reveal the Role of Glycerophospholipid Metabolic Pathway in the Response of Saccharomyces cerevisiae Against Hypoxic Stress. Zhengchao Xia, et al. Front Microbiol. 2019;10:1398. PMC6610297, F7

The metabolic pathway of glycerophospholipid, glycolysis, and TCA cycle of S. cerevisiae under hypoxia stress. The red dashed line box was up-regulated pathway, including GPL and glycolysis pathway, and the green dashed line box was down-regulated pathway of TCA cycle. The differentially expressed genes were indicated in the blue background. The differentially expressed proteins were showed in the yellow background. Both of DEGs and DEPs were indicated in the purple background. The metabolites were showed in the gray squares. The red and green word in different background indicated the up-regulated and down-regulated genes, proteins, or metabolites, respectively.

Possible Homo sapiens genes, matched automatically to the figure's text: FAS, PC, LPA, CDS1, PGP, DGKI, IDH1
